Esmolol
KEGG drug group DG00318

## Class
- Cardiovascular agent
- DG01466  Adrenergic receptor antagonist
- DG01464  beta-Adrenergic receptor antagonist (Beta blocker)
- DG01461  beta1-Adrenergic receptor antagonist
- DG01653  Antiarrhythmics
- DG01806  Class II antiarrhythmic agent

## Members
- D07916  Esmolol (INN)
- D00644  Esmolol hydrochloride (JAN/USP)  <JP/US>

## Comment
- ATC code: C07AB09
